iEC1372_W3110: Histidine metabolism
Organism: Escherichia coli str. K-12 substr. W3110
10 reactions and 9 genes.
The model file names no subsystems; reactions are grouped by the subsystem or pathway that their identifiers have in BiGG, VMH, KEGG or MetaCyc, so a group may be only a fragment of its pathway.

1. Phosphoribosylpyrophosphate synthetase, EC 2.7.6.1
   ATP + Alpha-D-Ribose 5-phosphate ⇌ AMP + H+ + 5-Phospho-alpha-D-ribose 1-diphosphate  (cytosol)
   Genes: Y7U_RS06295
   MetaNetX MNXR103215

2. ATP phosphoribosyltransferase, EC 2.4.2.17
   ATP + 5-Phospho-alpha-D-ribose 1-diphosphate → Diphosphate + 1-(5-Phosphoribosyl)-ATP  (cytosol)
   Genes: hisG [Y7U_RS10560]
   Rhea 18476, 18475; KEGG R01071; MetaNetX MNXR96132

3. Phosphoribosyl-ATP pyrophosphatase, EC 3.6.1.31
   H2O + 1-(5-Phosphoribosyl)-ATP → H+ + Diphosphate + 1-(5-Phosphoribosyl)-AMP  (cytosol)
   Genes: Y7U_RS10595
   Rhea 22829, 22828; KEGG R04035; MetaNetX MNXR103155

4. Phosphoribosyl-AMP cyclohydrolase, EC 3.5.4.19
   H2O + 1-(5-Phosphoribosyl)-AMP → 1-(5-Phosphoribosyl)-5-[(5-phosphoribosylamino)methylideneamino]imidazole-4-carboxamide  (cytosol)
   Genes: Y7U_RS10595
   Rhea 20049, 20050; KEGG R04037; MetaNetX MNXR103154

5. 1-(5-phosphoribosyl)-5-[(5-phosphoribosylamino)methylideneamino)imidazole-4-carboxamide isomerase, EC 5.3.1.16
   1-(5-Phosphoribosyl)-5-[(5-phosphoribosylamino)methylideneamino]imidazole-4-carboxamide ⇌ 5-[(5-phospho-1-deoxyribulos-1-ylamino)methylideneamino]-1-(5-phosphoribosyl)imidazole-4-carboxamide  (cytosol)
   Genes: Y7U_RS10585
   Rhea 15471, 15472; KEGG R04640; MetaNetX MNXR103169

6. Imidazole-glycerol-3-phosphate synthase, EC 4.1.3.-, 2.4.2.-
   L-Glutamine + 5-[(5-phospho-1-deoxyribulos-1-ylamino)methylideneamino]-1-(5-phosphoribosyl)imidazole-4-carboxamide → 5-Amino-1-(5-Phospho-D-ribosyl)imidazole-4-carboxamide + D-erythro-1-(Imidazol-4-yl)glycerol 3-phosphate + L-Glutamate + H+  (cytosol)
   Genes: hisH [Y7U_RS10580] and Y7U_RS10590
   Rhea 24796, 24794; KEGG R04558; MetaNetX MNXR100811

7. Imidazoleglycerol-phosphate dehydratase, EC 4.2.1.19
   D-erythro-1-(Imidazol-4-yl)glycerol 3-phosphate → H2O + 3-(Imidazol-4-yl)-2-oxopropyl phosphate  (cytosol)
   Genes: Y7U_RS10575
   Rhea 11041, 11043; KEGG R03457; MetaNetX MNXR100813

8. Histidinol-phosphate transaminase, EC 2.6.1.9
   L-Glutamate + 3-(Imidazol-4-yl)-2-oxopropyl phosphate → 2-Oxoglutarate + L-Histidinol phosphate  (cytosol)
   Genes: Y7U_RS10570
   Rhea 23747, 23745; KEGG R03243; MetaNetX MNXR95852

9. Histidinol-phosphatase, EC 3.1.3.15
   H2O + L-Histidinol phosphate → L-Histidinol + Phosphate  (cytosol)
   Genes: Y7U_RS10575
   Rhea 14466, 14467; KEGG R03013; MetaNetX MNXR100642

10. Histidinol dehydrogenase, EC 1.1.1.23
   H2O + L-Histidinol + 2 NAD+ → 3 H+ + L-Histidine + 2 NADH  (cytosol)
   Genes: hisD [Y7U_RS10565]
   Rhea 20641, 20642; KEGG R01158; MetaNetX MNXR100587